mRNA interferase HicA
KEGG ortholog K07339
Symbol: hicA
EC: 3.1.-.-

Functional classification
- KEGG Orthology (KO) > Brite Hierarchies > Protein families: signaling and cellular processes > Prokaryotic defense system
- Prokaryotic defense system > Toxin-antitoxin system (TA system) > Type II TA system > HicA-HicB

Genes in model organisms
- Escherichia coli K-12 MG1655: hicA

References
- Jorgensen MG et al. HicA of Escherichia coli defines a novel family of translation-independent mRNA interferases in bacteria and archaea. J Bacteriol 191:1191-9 (2009) doi:10.1128/JB.01013-08
